Organism: Burkholderia cenocepacia (strain HI2424)

Sub-pathway: L-arginine from L-ornithine and carbamoyl phosphate
Step 1 of 3: Ornithine carbamoyltransferase, gene argF (Bcen2424_2553), UniProt A0K9X6, EC 2.1.3.3
  carbamoyl phosphate + L-ornithine = L-citrulline + phosphate + H(+) [RHEA:19513]
  Location: Cytoplasm
  Function: Reversibly catalyzes the transfer of the carbamoyl group from carbamoyl phosphate (CP) to the N(epsilon) atom of ornithine (ORN) to produce L-citrulline.
  Evidence for the pathway: by sequence model
Step 2 of 3: Argininosuccinate synthase, gene argG (Bcen2424_3712), UniProt A0AYH4, EC 6.3.4.5
  L-citrulline + L-aspartate + ATP = 2-(N(omega)-L-arginino)succinate + AMP + diphosphate + H(+) [RHEA:10932]
  Location: Cytoplasm
  Evidence for the pathway: by sequence model
Step 3 of 3: Argininosuccinate lyase, gene argH (Bcen2424_2429), UniProt A0K9K2, EC 4.3.2.1
  2-(N(omega)-L-arginino)succinate = fumarate + L-arginine [RHEA:24020]
  Location: Cytoplasm
  Evidence for the pathway: by sequence model

Sub-pathway: N(2)-acetyl-L-ornithine from L-glutamate
Step 2 of 4: Acetylglutamate kinase, gene argB (Bcen2424_3096), UniProt A0KBG7, EC 2.7.2.8
  N-acetyl-L-glutamate + ATP = N-acetyl-L-glutamyl 5-phosphate + ADP [RHEA:14629]
  Location: Cytoplasm
  Function: Catalyzes the ATP-dependent phosphorylation of N-acetyl-L-glutamate.
  Evidence for the pathway: by sequence model
Step 3 of 4: N-acetyl-gamma-glutamyl-phosphate reductase, gene argC (Bcen2424_5709), UniProt A0B466, EC 1.2.1.38
  N-acetyl-L-glutamate 5-semialdehyde + phosphate + NADP(+) = N-acetyl-L-glutamyl 5-phosphate + NADPH + H(+) [RHEA:21588]
  Location: Cytoplasm
  Function: Catalyzes the NADPH-dependent reduction of N-acetyl-5-glutamyl phosphate to yield N-acetyl-L-glutamate 5-semialdehyde.
  Evidence for the pathway: by sequence model

Pathway: L-arginine biosynthesis (amino-acid biosynthesis) in Burkholderia cenocepacia (strain HI2424).
